Text mining of the figure suggests these Homo sapiens genes: HSD3B2, SRD5A1, SULT2A1, PAPSS2, FDXR, CYP11B1, AKR1C2, AN, HSD11B1, HSD11B2, HSD17B2, CYP17A1, POR, AKR1C3

Caption: Schematic overview of androgen biosynthesis. Bioactive androgens (testosterone (T), 5α-dihydrotestosterone (DHT), 11-ketotestosterone (11KT) and 11β-hydroxytestosterone (11OHT) can be generated by three partially independent pathways which operate across multiple tissues: (1) the classic Δ5pathway, (2) the alternative DHT biosynthesis pathway, and (3) the 11-oxygenated androgen pathway. Arrows are labelled with the catalyzing enzyme and isoform where appropriate. Essential accessory proteins are indicated: cytochrome b5 (b5); cytochrome P450 oxidoreductase (POR); ferredoxin (FDX); ferredoxin reductase (FDXR); hexose-6-phosphate dehydrogenase (H6PDH); PAPS synthase 2 (PAPSS2); steroidogenic acute regulatory protein (StAR).
Paper: Human steroid biosynthesis, metabolism and excretion are differentially reflected by serum and urine steroid metabolomes: A comprehensive review. Lina Schiffer, et al. J Steroid Biochem Mol Biol. 2019 Nov;194:105439. PMC6857441, F3
Pathway figure: Schematic overview of androgen biosynthesis
